Left side:
- malonyl-CoA [malonyl-CoA(5−)]: CHEBI:57384; formula C24H33N7O19P3S, charge -5; SMILES CC(C)(COP(=O)([O-])OP(=O)([O-])OC[C@H]1O[C@@H](n2cnc3c(N)ncnc32)[C@H](O)[C@@H]1OP(=O)([O-])[O-])[C@@H](O)C(=O)NCCC(=O)NCCSC(=O)CC(=O)[O-]
- S-adenosyl-L-methionine [S-adenosyl-L-methionine zwitterion]: CHEBI:59789; formula C15H23N6O5S, charge 1; SMILES C[S+](CC[C@H]([NH3+])C(=O)[O-])C[C@H]1O[C@@H](n2cnc3c(N)ncnc32)[C@H](O)[C@@H]1O
Right side:
- malonyl-CoA methyl ester [malonyl-CoA methyl ester(4−)]: CHEBI:71242; formula C25H36N7O19P3S, charge -4; SMILES COC(=O)CC(=O)SCCNC(=O)CCNC(=O)C(O)C(C)(C)COP(=O)([O-])OP(=O)([O-])OC[C@H]1O[C@@H](n2cnc3c(N)ncnc32)[C@H](O)[C@@H]1OP(=O)([O-])[O-]
- S-adenosyl-L-homocysteine [S-adenosyl-L-homocysteine zwitterion]: CHEBI:57856; formula C14H20N6O5S, charge 0; SMILES Nc1ncnc2c1ncn2[C@@H]1O[C@H](CSCC[C@H]([NH3+])C(=O)[O-])[C@@H](O)[C@H]1O
Reaction SMILES (left to right): CC(C)(COP(=O)([O-])OP(=O)([O-])OC[C@H]1O[C@@H](N2C=NC3=C2N=CN=C3N)[C@H](O)[C@@H]1OP(=O)([O-])[O-])[C@@H](O)C(=O)NCCC(=O)NCCSC(=O)CC(=O)[O-].C[S+](CC[C@H]([NH3+])C(=O)[O-])C[C@H]1O[C@@H](N2C=NC3=C2N=CN=C3N)[C@H](O)[C@@H]1O>>COC(=O)CC(=O)SCCNC(=O)CCNC(=O)C(O)C(C)(C)COP(=O)([O-])OP(=O)([O-])OC[C@H]1O[C@@H](N2C=NC3=C2N=CN=C3N)[C@H](O)[C@@H]1OP(=O)([O-])[O-].NC1=NC=NC2=C1N=CN2[C@@H]1O[C@H](CSCC[C@H]([NH3+])C(=O)[O-])[C@@H](O)[C@H]1O
Status: approved, chemically balanced.

Literature: PMID:20693992

These participants make up RHEA:34899: malonyl-CoA + S-adenosyl-L-methionine = malonyl-CoA methyl ester + S-adenosyl-L-homocysteine
Cross-references: EcoCyc RXN-11475; MetaCyc RXN-11475
